Organism: Arabidopsis thaliana
Source: ATRM (Arabidopsis Transcriptional Regulatory Map)

Repressed targets (1):
- AG (AT4G18960), K-box region and MADS-box transcription factor family protein: PMID 15659481

Regulon: PFS2 regulon
Regulator gene: AT2G01500, Homeodomain-like superfamily protein
